MNXR119919: reaction in the MetaNetX namespace

Reaction: 3 S-adenosyl-L-homocysteine (MNXM1102167) + 8 CO2 (MNXM13) + an 8,10,16-trimethyl-3-oxooctadeca-4,8,12,14,16-pentaenoyl-[acp] (MNXM147882) + 9 NADP(+) (MNXM5) + 9 CoA (MNXM727276) + 7 H2O (WATER) = acetyl-CoA (MNXM1104266) + 8 malonyl-CoA (MNXM1106093) + 3 S-adenosyl-L-methionine (MNXM1363767) + 14 H(+) (MNXM1) + 9 NADPH (MNXM738702) + a soluble [acyl-carrier protein] (MNXM740695)
Mass and charge balanced.
Compounds:
- S-adenosyl-L-homocysteine (MNXM1102167; chebi:57856), C14H20N6O5S, charge 0, SMILES NC1=NC=NC2=C1N=CN2[C@@H]1O[C@H](CSCC[C@H]([NH3+])C(=O)[O-])[C@@H](O)[C@H]1O
- CO2 (MNXM13; chebi:16526), CO2, charge 0, SMILES O=C=O
- an 8,10,16-trimethyl-3-oxooctadeca-4,8,12,14,16-pentaenoyl-[acp] (MNXM147882; metacycM:CPD-17434), C35H53N3O10PS*2, charge -1, SMILES [*]N[C@@H](COP(=O)([O-])OCC(C)(C)[C@@H](O)C(=O)NCCC(=O)NCCSC(=O)CC(=O)/C=C/CC/C(C)=C/[C@@H](C)C/C=C/C=C/C(C)=C/C)C([*])=O
- NADP(+) (MNXM5; chebi:58349), C21H25N7O17P3, charge -3, SMILES NC(=O)C1=CC=C[N+]([C@@H]2O[C@H](COP(=O)([O-])OP(=O)([O-])OC[C@H]3O[C@@H](N4C=NC5=C4N=CN=C5N)[C@H](OP(=O)([O-])[O-])[C@@H]3O)[C@@H](O)[C@H]2O)=C1
- CoA (MNXM727276; chebi:57287), C21H32N7O16P3S, charge -4, SMILES CC(C)(COP(=O)([O-])OP(=O)([O-])OC[C@H]1O[C@@H](N2C=NC3=C2N=CN=C3N)[C@H](O)[C@@H]1OP(=O)([O-])[O-])[C@@H](O)C(=O)NCCC(=O)NCCS
- H2O (WATER; mnx:WATER), H2O, charge 0, SMILES [H]O[H]
- acetyl-CoA (MNXM1104266; chebi:57288), C23H34N7O17P3S, charge -4, SMILES CC(=O)SCCNC(=O)CCNC(=O)[C@H](O)C(C)(C)COP(=O)([O-])OP(=O)([O-])OC[C@H]1O[C@@H](N2C=NC3=C2N=CN=C3N)[C@H](O)[C@@H]1OP(=O)([O-])[O-]
- malonyl-CoA (MNXM1106093; chebi:57384), C24H33N7O19P3S, charge -5, SMILES CC(C)(COP(=O)([O-])OP(=O)([O-])OC[C@H]1O[C@@H](N2C=NC3=C2N=CN=C3N)[C@H](O)[C@@H]1OP(=O)([O-])[O-])[C@@H](O)C(=O)NCCC(=O)NCCSC(=O)CC(=O)[O-]
- S-adenosyl-L-methionine (MNXM1363767; chebi:59789), C15H23N6O5S, charge 1, SMILES C[S+](CC[C@H]([NH3+])C(=O)[O-])C[C@H]1O[C@@H](N2C=NC3=C2N=CN=C3N)[C@H](O)[C@@H]1O
- H(+) (MNXM1; mnx:PROTON), H, charge 1, SMILES [H+]
- NADPH (MNXM738702; chebi:57783), C21H26N7O17P3, charge -4, SMILES NC(=O)C1=CN([C@@H]2O[C@H](COP(=O)([O-])OP(=O)([O-])OC[C@H]3O[C@@H](N4C=NC5=C4N=CN=C5N)[C@H](OP(=O)([O-])[O-])[C@@H]3O)[C@@H](O)[C@H]2O)C=CC1
- a soluble [acyl-carrier protein] (MNXM740695; metacycM:ACP), C14H25N3O8PS*2, charge -1, SMILES [*]N[C@@H](COP(=O)([O-])OCC(C)(C)[C@@H](O)C(=O)NCCC(=O)NCCS)C([*])=O
EC numbers: 2.3.1

The same reaction in each source database:
- MetaCyc RXN-16180: 3 S-adenosyl-L-methionine + acetyl-CoA + 8 malonyl-CoA + a soluble [acyl-carrier protein] + 9 NADPH + 14 H+ => an 8,10,16-trimethyl-3-oxooctadeca-4,8,12,14,16-pentaenoyl-[acp] + 3 S-adenosyl-L-homocysteine + 9 coenzyme A + 8 CO2 + 9 NADP+ + 7 H2O
